Rfc5: innate immunity interactions
Curated in InnateDB. Organism: Mus musculus.

- Eed interacts with Rfc5 (physical association). coimmunoprecipitation, stem cell, embryo, PMID 24457600; affinity chromatography technology, PMID 24457600